delphinidin 3,5-di-O-glucoside 3'-O-glucosyltransferase
Rhea reaction RHEA:35627

Enzyme classification: EC 2.4.1.238, delphinidin 3,5-di-O-glucoside 3'-O-glucosyltransferase
Equation: delphinidin 3,5-bis-O-beta-D-glucoside + UDP-alpha-D-glucose = delphinidin 3,3',5-tri-O-beta-D-glucoside + UDP + H(+)
Left side:
- delphinidin 3,5-bis-O-beta-D-glucoside [delphinidin 3-O-β-D-glucoside-5-O-β-D-glucoside betaine]: CHEBI:77838; formula C27H30O17, charge 0; SMILES [O-]c1cc(O[C@@H]2O[C@H](CO)[C@@H](O)[C@H](O)[C@H]2O)c2cc(O[C@@H]3O[C@H](CO)[C@@H](O)[C@H](O)[C@H]3O)c(-c3cc(O)c(O)c(O)c3)[o+]c2c1
- UDP-alpha-D-glucose [UDP-α-D-glucose(2−)]: CHEBI:58885; formula C15H22N2O17P2, charge -2; SMILES O=c1ccn([C@@H]2O[C@H](COP(=O)([O-])OP(=O)([O-])O[C@H]3O[C@H](CO)[C@@H](O)[C@H](O)[C@H]3O)[C@@H](O)[C@H]2O)c(=O)[nH]1
Right side:
- delphinidin 3,3',5-tri-O-beta-D-glucoside [delphinidin 3,3',5-tri-O-β-D-glucoside betaine]: CHEBI:77844; formula C33H40O22, charge 0; SMILES [O-]c1cc(O[C@@H]2O[C@H](CO)[C@@H](O)[C@H](O)[C@H]2O)c2cc(O[C@@H]3O[C@H](CO)[C@@H](O)[C@H](O)[C@H]3O)c(-c3cc(O)c(O)c(O[C@@H]4O[C@H](CO)[C@@H](O)[C@H](O)[C@H]4O)c3)[o+]c2c1
- UDP [UDP(3−)]: CHEBI:58223; formula C9H11N2O12P2, charge -3; SMILES O=c1ccn([C@@H]2O[C@H](COP(=O)([O-])OP(=O)([O-])[O-])[C@@H](O)[C@H]2O)c(=O)[nH]1
- H(+) [hydron]: CHEBI:15378; formula H, charge 1; SMILES [H+]
Reaction SMILES (left to right): [O-]C1=C/C(O[C@@H]2O[C@H](CO)[C@@H](O)[C@H](O)[C@H]2O)=C2/C=C(O[C@@H]3O[C@H](CO)[C@@H](O)[C@H](O)[C@H]3O)C(C3=CC(O)=C(O)C(O)=C3)=[O+]/C2=C\1.O=C1C=CN([C@@H]2O[C@H](COP(=O)([O-])OP(=O)([O-])O[C@H]3O[C@H](CO)[C@@H](O)[C@H](O)[C@H]3O)[C@@H](O)[C@H]2O)C(=O)N1>>[O-]C1=C/C(O[C@@H]2O[C@H](CO)[C@@H](O)[C@H](O)[C@H]2O)=C2/C=C(O[C@@H]3O[C@H](CO)[C@@H](O)[C@H](O)[C@H]3O)C(C3=CC(O[C@@H]4O[C@H](CO)[C@@H](O)[C@H](O)[C@H]4O)=C(O)C(O)=C3)=[O+]/C2=C\1.O=C1C=CN([C@@H]2O[C@H](COP(=O)([O-])OP(=O)([O-])[O-])[C@@H](O)[C@H]2O)C(=O)N1.[H+]
Status: approved, chemically balanced.
Gene Ontology function: GO:0033837 anthocyanin 3'-O-beta-glucosyltransferase activity
Cross-references: MetaCyc RXN-8231; KEGG R07266

Enzymes curated in Swiss-Prot (1 proteins, 1 organisms):
- Gentiana triflora (Clustered gentian): Anthocyanin 3'-O-beta-glucosyltransferase (Q8H0F2)

Literature: PMID:12857844
